NADP+ + D-Sorbitol = NADPH + D-Glucose ( Fructose and Mannose metabolism )
Source: INOH, through Pathway Commons. Organism: Homo sapiens.
Genes (1): AKR1B1
Small molecules (2): D-glucitol; D-glucopyranose
The pairs below are inferred automatically from reactions and complexes. Any citations are for those, not for the pair itself. Where INOH names a whole class, such as kinases, every member is listed, tested or not.

Network:
- D-glucitol is consumed under control of AKR1B1.
- D-glucopyranose is consumed under control of AKR1B1 [PMID 9823300, 12071861].
- D-glucitol is used to produce D-glucopyranose [PMID 9537432].
- D-glucopyranose is used to produce D-glucitol [PMID 9537432, 9823300, 12071861].
- AKR1B1 controls production of D-glucitol [PMID 1420136, 2112546, 8281941, 9823300, 12071861, 14401390 and 4 more]; D-glucopyranose.